Curated chemical-gene interactions, Comparative Toxicogenomics Database
Organism: organism not stated

The compound results in increased activity of protein:
- ESR2 (PMID 22989670)

The compound results in decreased activity of protein:
- TRPM4 (PMID 26791488)

Interactions in context:
- the compound promotes the reaction [ESR2 protein binds to ESR2 protein] (PMID 22989670)
- Fulvestrant inhibits the reaction [the compound results in increased activity of ESR2 protein] (PMID 22989670)

Effects on cell and tissue processes:
- the compound affects calcium activated cation channel activity, in Pancreas, Acinar Cells (PMID 34329682)

Compound: 9-phenanthrol (MeSH C091375)
